SynGO synapse annotation of Rab11b
Organism: Rattus norvegicus
Type: Gene Ontology causal activity model
Rationale: RAB11B was detected in SV biochemical fractions, and enriched as compared to the P2 fraction. This protein was also detected in SV biochemical fractions in Takamori et al. 2006 (PMID: 17110340).. Experimental description: M&M: "Brain Synaptosomes and SV Purifications. Synaptosomes (P2') and SVs were purified from whole brain of 4- to 6-wk-old Sprague-Dawley rats following the same protocols used in ref. 2 and previously described in ref. 34 for SV, and in ref. 4 for P2'."
Gene products: Rab11b

Annotated activities:
1. activity of Rab11b [cell fractionation, mass spectrometry: PMID 33376223]
   occurs in: synaptic vesicle membrane [PMID 33376223]